tobramycin biosynthetic gene cluster from Streptoalloteichus hindustanus (MIBiG BGC0000719)

Organism: Streptoalloteichus hindustanus (NCBI taxon 2017)
Biosynthetic class: saccharide
Locus: AB103327.1
Annotation: completeness unknown, quality questionable.

Compounds
- tobramycin: C18H37N5O9, 467.2591 Da; SMILES C1[C@@H]([C@H]([C@@H]([C@H]([C@@H]1N)O[C@@H]2[C@@H]([C@H]([C@@H]([C@H](O2)CO)O)N)O)O)O[C@@H]3[C@@H](C[C@@H]([C@H](O3)CN)O)N)N; bioactivity: antibacterial; database ids pubchem:36294

Genes, in cluster order
- alloA (BAE98075.1): putative polyvinylalcohol dehydrogenase
- alloB (BAE98076.1): putative dehydrogenase. predicted role: biosynthetic; domain order PKS_ER
- alloC (BAE98077.1): putative transporter
- alloD (BAE98078.1): putative aminotransferase. predicted role: biosynthetic, additional; domain order Aminotran_3
- alloE (BAE98079.1): putative dehydrogenase
- alloF (BAE98080.1): putative carbamoyl transferase. predicted role: biosynthetic, additional; domains Carbam_trans_N
- alloG (BAE98081.1): L-glutamine:2-deoxy-scyllo-inosose aminotransferase. predicted role: biosynthetic; domains DegT_DnrJ_EryC1
- alloH (BAE98082.1): 2-deoxy-scyllo-inosose synthase. predicted role: biosynthetic; domains DOIS, DHQ_synthase
- alloI (BAE98083.1): putative oxidoreductase. predicted role: biosynthetic, additional

References: PMID 16915821